Level of organisation: Cellular
Component: object goblet cell (CL:0000160), action increased
Upstream events: Activation, EGFR
Downstream events: Increase, Mucin production
Taxa (evidence): rat, mouse, rabbit, guinea pig, human
Sex: Unspecific

Name: Increase, goblet cell number
Key event 2117, AOP-Wiki

Part of:
- EGFR Activation Leading to Decreased Lung Function (AOP 148, as key event)

How it works:
Goblet cell is a mucus secreting cell type that can be found in epithelial mucosa of the intestine, lung, and eye. Goblet cells are necessary for mucosal epithelial homeostasis as well as for the appropriate function of both innate and adaptive immunity. Alterations in goblet cell numbers are characteristics of some pathologies. In the airway, the increased number of goblet cells is generally associated with diseases, such as asthma, cystic fibrosis, and chronic obstructive pulmonary disease (COPD). While some disorders of the intestine and conjunctiva are associated with the decrease in goblet cell numbers, Crohn’s disease, cystic fibrosis, allergic conjunctivitis, and inverted mucoepidermoid papilloma have increased number of goblet cells (McCauley & Guasch, 2015). Goblet cell hyperplasia (GCH) can arise following airway injury and is defined by otherwise intact epithelium with an increase in the number of goblet cells (Hao et al, 2012; SAETTA et al, 2000). Pathologists define goblet cell metaplasia as apparent loss of ciliated or club cells with an increase of goblet cells, without an apparent increase in the total number of epithelial cells (Lumsden et al, 1984; Reader et al, 2003; Shimizu et al, 1996). The increased number of goblet cells via proliferation has been demonstrated in the rat intestine (Hino et al, 2012) and eye (Gu et al, 2008; Li et al, 2013; Shatos et al, 2008) in response dietary fiber and EGFR stimulation, respectively.
Evidence for Perturbation by Stressor
Several studies have shown that the number of goblet cells increase in response to various stressors. Cigarette smoke exposure resulted in the increase in the number of goblet cells in the airway of rats (Kato et al, 2020; Xiao et al, 2011), mice (Mebratu et al, 2011; Yang et al, 2020), dogs (Park et al, 1977), monkeys (Manevski et al, 2022), and in human airway epithelial cells cultured in air-liquid interface (Haswell et al, 2010; Haswell et al, 2021). Similarly, exposure of mice or rats to nebulized acrolein resulted in goblet cell metaplasia in the airways (Chen et al, 2010; Liu et al, 2009; Wang et al, 2009) and the treatment of primary human bronchial epithelial cells differentiated at the air-liquid interface with up to 1 µM acrolein induced a concentration dependent increase in the percentage of MUC5A-positive cells (Haswell et al., 2010). Ozone has also been shown to contribute to the increased number of goblet cells in the airways of mice (Jang et al, 2006; Larsen et al, 2010) and rats (Wagner et al, 2003). The goblet cell numbers also increased in the intestine of rats infected with Hymenolepis diminuta (tapeworm) (Webb et al, 2007) and mice infected with Nippostrongylus brasiliensis (hookworm) (Turner et al, 2013). Finally, air pollution was shown to trigger GCH in the eye (Novaes et al, 2007).

How it is measured or detected:
There are few standard ways to measure the increased number of goblet cells in a tissue specimen or cultured cells:
-
The mucin-producing secretory granules of goblet cells can be identified easily by light or electron microscopy (Rogers, 1994). The stages of metaplastic transformation can be identified as early cilia-goblet cells, late cilia-goblet, and mature goblet cells using transmission electron micrographs (Tyner et al, 2006). In laboratory animals, GCH may be identified by a pathologist as an increase in the number of goblet cells in an epithelium which normally contains only few goblet cells (Harkema & Hotchkiss, 1993).
-
The increased number of goblet cells can be measured by staining the tissue or ALI culture with antibody recognizing MUC5 and counting the number of labeled cells/mm of epithelium or percentage of positive cells in the epithelium (Casalino-Matsuda et al, 2006; Jia et al, 2021; Lou et al, 1998; Tyner et al., 2006).
-
Alternatively, many researchers use hematoxylin and eosin to stain the entire epithelial area (total number of nuclei) and Alcian blue (AB)-periodic acid-Schiff (PAS) to stain the intracellular mucous glycoconjugates, marking goblet cells. The change in goblet cell numbers is defined by the change in the proportion of AB-PAS-stained surface of the entire epithelial cell area over a length of 2 mm of the basal lamina (Takeyama et al, 2008).
-
AB staining can be combined with goblet cell marker, Clca3, expressed as the goblet cell area / bronchial basement membrane (Leverkoehne et al, 2006; Song et al, 2016).
-
Bromo-deoxyuridine (BrDU) incorporation can be used to identify the proliferating goblet cells in tissue specimens (GRANT & Specian, 1998; Hino et al., 2012).
-
Proliferating Cell Nuclear Antigen 19A2 (PCNA) staining was used to identify proliferating goblet cells in the crypt of the intestinal wall in rabbits (GRANT & Specian, 1998).
-
In a culture that consist solely of goblet cells (e.g., from conjunctiva), increase in goblet cells via proliferation was measured by Ki-67 immunofluorescent staining (Gu et al., 2008).

Taxonomic applicability:
The increased number of goblet cells in response to stressors can be found in rats, mice, rabbits, guinea pigs, and humans.

References:
Casalino-Matsuda SM, Monzón ME, Forteza RM (2006) Epidermal growth factor receptor activation by epidermal growth factor mediates oxidant-induced goblet cell metaplasia in human airway epithelium. American journal of respiratory cell and molecular biology 34: 581-591
Chen Y-J, Chen P, Wang H-X, Wang T, Chen L, Wang X, Sun B-B, Liu D-S, Xu D, An J (2010) Simvastatin attenuates acrolein-induced mucin production in rats: involvement of the Ras/extracellular signal-regulated kinase pathway. International immunopharmacology 10: 685-693
GRANT TD, Specian RD (1998) Proliferation of goblet cells and vacuolated cells in the rabbit distal colon. The Anatomical Record: An Official Publication of the American Association of Anatomists 252: 41-48
Gu J, Chen L, Shatos MA, Rios JD, Gulati A, Hodges RR, Dartt DA (2008) Presence of EGF growth factor ligands and their effects on cultured rat conjunctival goblet cell proliferation. Experimental Eye Research 86: 322-334
Hao Y, Kuang Z, Walling BE, Bhatia S, Sivaguru M, Chen Y, Gaskins HR, Lau GW (2012) Pseudomonas aeruginosa pyocyanin causes airway GCH and metaplasia and mucus hypersecretion by inactivating the transcriptional factor FoxA2. Cellular microbiology 14: 401-415
Harkema JR, Hotchkiss JA (1993) Ozone- and endotoxin-induced mucous cell metaplasias in rat airway epithelium: Novel animal models to study toxicant-induced epithelial transformation in airways. Toxicology Letters 68: 251-263
Haswell LE, Hewitt K, Thorne D, Richter A, Gaça MD (2010) Cigarette smoke total particulate matter increases mucous secreting cell numbers in vitro: a potential model of goblet cell hyperplasia. Toxicology in Vitro 24: 981-987
Haswell LE, Smart D, Jaunky T, Baxter A, Santopietro S, Meredith S, Camacho OM, Breheny D, Thorne D, Gaca MD (2021) The development of an in vitro 3D model of goblet cell hyperplasia using MUC5AC expression and repeated whole aerosol exposures. Toxicology Letters 347: 45-57
Hino S, Takemura N, Sonoyama K, Morita A, Kawagishi H, Aoe S, Morita T (2012) Small intestinal goblet cell proliferation induced by ingestion of soluble and insoluble dietary fiber is characterized by an increase in sialylated mucins in rats. The Journal of nutrition 142: 1429-1436
Jang A-S, Choi I-S, Lee J-H, Park C-S, Park C-S (2006) Prolonged ozone exposure in an allergic airway disease model: adaptation of airway responsiveness and airway remodeling. Respiratory Research 7: 1-8
Jia Z, Bao K, Wei P, Yu X, Zhang Y, Wang X, Wang X, Yao L, Li L, Wu P (2021) EGFR activation-induced decreases in claudin1 promote MUC5AC expression and exacerbate asthma in mice. Mucosal Immunology 14: 125-134
Kato K, Chang EH, Chen Y, Lu W, Kim MM, Niihori M, Hecker L, Kim KC (2020) MUC1 contributes to goblet cell metaplasia and MUC5AC expression in response to cigarette smoke in vivo. American Journal of Physiology-Lung Cellular and Molecular Physiology 319: L82-L90
Larsen SrT, Matsubara S, McConville G, Poulsen SS, Gelfand EW (2010) Ozone increases airway hyperreactivity and mucus hyperproduction in mice previously exposed to allergen. Journal of Toxicology and Environmental Health, Part A 73: 738-747
Leverkoehne I, Holle H, Anton F, Gruber AD (2006) Differential expression of calcium-activated chloride channels (CLCA) gene family members in the small intestine of cystic fibrosis mouse models. Histochemistry and cell biology 126: 239-250
Li D, Shatos MA, Hodges RR, Dartt DA (2013) Role of PKCα activation of Src, PI-3K/AKT, and ERK in EGF-stimulated proliferation of rat and human conjunctival goblet cells. Investigative ophthalmology & visual science 54: 5661-5674
Liu D-S, Wang T, Han S-X, Dong J-J, Liao Z-L, He G-M, Chen L, Chen Y-J, Xu D, Hou Y (2009) p38 MAPK and MMP-9 cooperatively regulate mucus overproduction in mice exposed to acrolein fog. International immunopharmacology 9: 1228-1235
Lou Y-P, Takeyama K, Grattan KM, Lausier JA, Ueki IF, Agusti C, Nadel JA (1998) Platelet-activating factor induces goblet cell hyperplasia and mucin gene expression in airways. American journal of respiratory and critical care medicine 157: 1927-1934
Lumsden AB, McLean A, Lamb D (1984) Goblet and Clara cells of human distal airways: evidence for smoking induced changes in their numbers. Thorax 39: 844-849
Manevski M, Devadoss D, Long C, Singh SP, Nasser MW, Borchert GM, Nair MN, Rahman I, Sopori M, Chand HS (2022) Increased Expression of LASI lncRNA Regulates the Cigarette Smoke and COPD Associated Airway Inflammation and Mucous Cell Hyperplasia. Frontiers in Immunology 13
McCauley HA, Guasch G (2015) Three cheers for the goblet cell: maintaining homeostasis in mucosal epithelia. Trends in molecular medicine 21: 492-503
Mebratu YA, Schwalm K, Smith KR, Schuyler M, Tesfaigzi Y (2011) Cigarette smoke suppresses Bik to cause epithelial cell hyperplasia and mucous cell metaplasia. American journal of respiratory and critical care medicine 183: 1531-1538
Novaes P, do Nascimento Saldiva PH, Kara-José N, Macchione M, Matsuda M, Racca L, Berra A (2007) Ambient levels of air pollution induce goblet-cell hyperplasia in human conjunctival epithelium. Environmental health perspectives 115: 1753-1756
Park SS, Kikkawa Y, Goldring IP, Daly MM, Zelefsky M, Shim C, Spierer M, Morita T (1977) An animal model of cigarette smoking in beagle dogs: correlative evaluation of effects on pulmonary function, defense, and morphology. American Review of Respiratory Disease 115: 971-979
Reader JR, Tepper JS, Schelegle ES, Aldrich MC, Putney LF, Pfeiffer JW, Hyde DM (2003) Pathogenesis of mucous cell metaplasia in a murine asthma model. American Journal of Pathology 162: 2069-2078
Rogers D (1994) Airway goblet cells: responsive and adaptable front-line defenders. European Respiratory Journal 7: 1690-1706
SAETTA M, TURATO G, BARALDO S, ZANIN A, BRACCIONI F, MAPP CE, MAESTRELLI P, CAVALLESCO G, PAPI A, FABBRI LM (2000) Goblet cell hyperplasia and epithelial inflammation in peripheral airways of smokers with both symptoms of chronic bronchitis and chronic airflow limitation. American journal of respiratory and critical care medicine 161: 1016-1021
Shatos MA, Gu J, Hodges RR, Lashkari K, Dartt DA (2008) ERK/p44p42 mitogen-activated protein kinase mediates EGF-stimulated proliferation of conjunctival goblet cells in culture. Investigative Ophthalmology & Visual Science 49: 3351-3359
Shimizu T, Takahashi Y, Kawaguchi S, Sakakura Y (1996) Hypertrophic and metaplastic changes of goblet cells in rat nasal epithelium induced by endotoxin. American journal of respiratory and critical care medicine 153: 1412-1418
Song L, Tang H, Liu D, Song J, Wu Y, Qu S, Li Y (2016) The chronic and short-term effects of gefinitib on airway remodeling and inflammation in a mouse model of asthma. Cellular Physiology and Biochemistry 38: 194-206
Takeyama K, Tamaoki J, Kondo M, Isono K, Nagai A (2008) Role of epidermal growth factor receptor in maintaining airway goblet cell hyperplasia in rats sensitized to allergen. Clinical & Experimental Allergy 38: 857-865
Turner J-E, Stockinger B, Helmby H (2013) IL-22 mediates goblet cell hyperplasia and worm expulsion in intestinal helminth infection. PLoS pathogens 9: e1003698
Tyner JW, Kim EY, Ide K, Pelletier MR, Roswit WT, Morton JD, Battaile JT, Patel AC, Patterson GA, Castro M et al (2006) Blocking airway mucous cell metaplasia by inhibiting EGFR antiapoptosis and IL-13 transdifferentiation signals. Journal of Clinical Investigation 116: 309-321
Wagner JG, Van Dyken SJ, Wierenga JR, Hotchkiss JA, Harkema JR (2003) Ozone exposure enhances endotoxin-induced mucous cell metaplasia in rat pulmonary airways. Toxicological Sciences 74: 437-446
Wang T, Liu Y, Chen L, Wang X, Hu X-R, Feng Y-L, Liu D-S, Xu D, Duan Y-P, Lin J (2009) Effect of sildenafil on acrolein-induced airway inflammation and mucus production in rats. European Respiratory Journal 33: 1122-1132
Webb R, Hoque T, Dimas S (2007) Expulsion of the gastrointestinal cestode, Hymenolepis diminuta by tolerant rats: evidence for mediation by a Th2 type immune enhanced goblet cell hyperplasia, increased mucin production and secretion. Parasite immunology 29: 11-21
Xiao J, Wang K, Feng Y-l, Chen X-r, Xu D, Zhang M-k (2011) Role of extracellular signal-regulated kinase 1/2 in cigarette smoke-induced mucus hypersecretion in a rat model. Chinese medical journal 124: 3327-3333
Yang T, Wang H, Li Y, Zeng Z, Shen Y, Wan C, Wu Y, Dong J, Chen L, Wen F (2020) Serotonin receptors 5-HTR2A and 5-HTR2B are involved in cigarette smoke-induced airway inflammation, mucus hypersecretion and airway remodeling in mice. International immunopharmacology 81: 106036